Organism: Nitrosopumilus maritimus (strain SCM1)

Sub-pathway: 5-amino-1-(5-phospho-D-ribosyl)imidazole-4-carboxamide from 5-amino-1-(5-phospho-D-ribosyl)imidazole-4-carboxylate
Step 1 of 2: Phosphoribosylaminoimidazole-succinocarboxamide synthase, gene purC (Nmar_0784), UniProt A9A5G9, EC 6.3.2.6
  5-amino-1-(5-phospho-D-ribosyl)imidazole-4-carboxylate + L-aspartate + ATP = (2S)-2-[5-amino-1-(5-phospho-beta-D-ribosyl)imidazole-4-carboxamido]succinate + ADP + phosphate + 2 H(+) [RHEA:22628]
  Evidence for the pathway: by sequence model

Sub-pathway: 5-formamido-1-(5-phospho-D-ribosyl)imidazole-4-carboxamide from 5-amino-1-(5-phospho-D-ribosyl)imidazole-4-carboxamide (formate route)
Step 1 of 1: 5-formaminoimidazole-4-carboxamide-1-(beta)-D-ribofuranosyl 5'-monophosphate synthetase, gene purP (Nmar_0872), UniProt A9A1D3, EC 6.3.4.23
  5-amino-1-(5-phospho-beta-D-ribosyl)imidazole-4-carboxamide + formate + ATP = 5-formamido-1-(5-phospho-D-ribosyl)imidazole-4-carboxamide + ADP + phosphate [RHEA:24836]
  Cofactors: Mg(2+), Mn(2+)
  Evidence for the pathway: by sequence model

Pathway: IMP biosynthesis via de novo pathway (purine metabolism) in Nitrosopumilus maritimus (strain SCM1).
